Organism: Shewanella halifaxensis (strain HAW-EB4)

Sub-pathway: L-serine from 3-phospho-D-glycerate
Step 2 of 3: Phosphoserine aminotransferase, gene serC (Shal_2041), UniProt B0TT41, EC 2.6.1.52
  O-phospho-L-serine + 2-oxoglutarate = 3-phosphooxypyruvate + L-glutamate [RHEA:14329]
  4-(phosphooxy)-L-threonine + 2-oxoglutarate = (R)-3-hydroxy-2-oxo-4-phosphooxybutanoate + L-glutamate [RHEA:16573]
  Cofactors: pyridoxal 5'-phosphate
  Location: Cytoplasm
  Function: Catalyzes the reversible conversion of 3-phosphohydroxypyruvate to phosphoserine and of 3-hydroxy-2-oxo-4-phosphonooxybutanoate to phosphohydroxythreonine.
  Evidence for the pathway: by sequence model

Pathway: L-serine biosynthesis (amino-acid biosynthesis) in Shewanella halifaxensis (strain HAW-EB4).
